SCGB2B3P (Homo sapiens): relations recorded in Comparative Toxicogenomics Database

SCGB2B3P is affected by Lactic Acid [PMID 30851411].